MAP1LC3C
Type: protein
Organism: Homo sapiens
Identifier: Q9BXW4
Protein name: Microtubule-associated protein 1 light chain 3 gamma

Targets:
MAP1LC3C up-regulates Autophagosome_formation (phenotype) (indirect). PMID 20921139
MAP1LC3C up-regulates the activity of ATG3 by binding. PMID 22170151
MAP1LC3C up-regulates the activity of WDFY3 by binding. PMID 24668264
MAP1LC3C down-regulates NBR1 by binding. PMID 19250911